A human disease entry

[Genes]
(MPS2) IDS (iduronate 2-sulfatase)

[Pathways]
Glycosaminoglycan degradation (hsa00531)
Lysosome (hsa04142)

[Networks]
Glycosaminoglycan degradation (nt06012)
Lysosome (nt06551)

[Drugs]
Idursulfase
Tividenofusp alfa

This disease is Mucopolysaccharidosis type II.
KEGG disease H00129
Also called: Hunter syndrome
Category: Inherited metabolic disorder, Lysosomal disease

Mucopolysaccharidosis type II (MPS2) is an X-linked lysosomal storage disorder caused by deficient activity of iduronate-2-sulfatase in glycosaminoglycan degradation. The enzyme defect results in the accumulation of heparan sulfate and dermatan sulfate in many organs, as well as elevated metabolite levels in urine. The heterogeneity of clinical phenotypes, ranging from mild-to-severe forms, is a result of different mutations in the IDS gene. This disorder is characterized by mental retardation, coarse faces, short stature, hearing loss, hydrocephalus, hepatosplenomegaly, dysostosis multiplex, airway obstruction, and cardiac valve disease.

[Parent group]
Mucopolysaccharidosis
Lysosomal storage disease

[Classification]
Human diseases in ICD-11 classification > 05 Endocrine, nutritional or metabolic diseases > Metabolic disorders > Inborn errors of metabolism > 5C56  Lysosomal diseases
Pathway-based classification of diseases > Glycan/glycoprotein metabolism > nt06012  Glycosaminoglycan degradation
Pathway-based classification of diseases > Cellular processes > nt06551  Lysosome

[Cross-references]
ICD-11: 5C56.31
MeSH: D016532
OMIM: 309900

[References]
Al Sawaf S et al. Neurological findings in Hunter disease: pathology and possible therapeutic effects reviewed. J Inherit Metab Dis 31:473-80 (2008) doi:10.1007/s10545-008-0878-x
Heese BA. Current strategies in the management of lysosomal storage diseases. Semin Pediatr Neurol 15:119-26 (2008) doi:10.1016/j.spen.2008.05.005
Wilson PJ et al. Frequent deletions at Xq28 indicate genetic heterogeneity in Hunter syndrome. Hum Genet 86:505-8 (1991) PMID:1901826 [MPS2]
